A KEGG ortholog group

The ortholog described above: Casjensviridae DNA primase
KEGG ortholog K27321
